compound 9b [PMID: 18986805]
Type: synthetic organic

Targets:
- cyclin dependent kinase 1 [CDK1] (inhibitor, inhibition; pIC50 7.2; human; PMID 18986805)
- cyclin dependent kinase 2 [CDK2] (inhibitor, inhibition; pIC50 9.0; human; PMID 18986805)
- cyclin dependent kinase 4 [CDK4] (inhibitor, inhibition; pIC50 7.3; human; PMID 18986805)
- cyclin dependent kinase like 1 [CDKL1] (inhibitor, inhibition; pIC50 7.2; human; PMID 18986805)